Pathway figure: Synthesis and trafficking of HIV-1 Gag and Env proteins
Paper: Retroviral Env Glycoprotein Trafficking and Incorporation into Virions. Tsutomu Murakami. Mol Biol Int. 2012;2012:682850. PMC3395148, F1
Automatic matches of the figure's words to Homo sapiens gene names (unchecked): ERVW-1, ERVK-20, ERVK-18, ERVK-32, TG, IK

Caption: Synthesis and trafficking of HIV-1 Gag and Env proteins. Precursor Gag (Pr55Gag) (left) is synthesized on cytosolic ribosomes and traffics to the plasma membrane (PM), where it forms multimers (middle). Env is synthesized as the gp160 precursor, and undergoes glycosylation and oligomerization in the RER. Oligomerized gp160 is transported to the Golgi and the TGN, where it is processed into the surface glycoprotein gp120 and the transmembrane glycoprotein gp41 by cellular enzymes. The gp120/gp41 complexes are transported through the secretory pathway to the PM and are incorporated into virus particles (middle). At the PM, most of the Env protein is endocytosed into early endosomes (EE), which mature into late endosomes (LE) and then into lysosomes for Env degradation (right). However, some Env proteins are recycled to the PM through recycling endosomes (RE). During and after virus release, processing of Pr55Gag by virus proteases yields mature virions. The protein domains of Pr55Gag and Env are illustrated in the insert at the top left. The illustration was adapted from Checkley et al. with permission from Elsevier [].
